Complex: PXR-NCOA1 activated nuclear receptor complex
Organism: Mus musculus
Complex Portal accession: CPX-644
Also called: PXR-SRC1 complex; NR1I2-NCOA1 complex
Assembly: Heterotetramer

Member of the nuclear receptor (NR) family of ligand-regulated transcription factor complexes controlling the expression of numerous genes with a role in metabolism. The pregnane X receptor (Nr1i2/Pxr) is a central xenobiotic sensor that detects potentially toxic chemicals and regulates the expression of genes central to their breakdown and removal. Like other members of the orphan class of the NR superfamily, NR1I2 contains DNA-binding and ligand-binding domain (DBD, LBD). Upon ligand binding, transcriptional coactivators, such as Ncoa1 (P70365), are recruited leading to transcriptional activation. Nr1i2 also binds as a heterotetramer with the 9-cis retinoic acid receptor (Rxra, P28700, CPX-505) to xenobiotic response elements in cytochrome P450 3A (CYP3A) gene promoters and is activated by the spectrum of chemicals that are known to induce CYP3A gene expression.

Properties: The Nr1i2 LBD forms a heterodimer in the asymmetric unit of this structure. Coactivator Ncoa1 contains LXXLL motif (where X is any amino acid) which forms strong ligand-dependent interactions with NRs. Ncoa1 forms two distinct helices and binds adjacent to the body of Nr1i2. The binding of a coactivator reduces the mobility of regions involved in ligand and cofactor binding.

Gene Ontology: RNA polymerase II regulatory region sequence-specific DNA binding (GO:0000977); positive regulation of transcription from RNA polymerase II promoter (GO:0045944); transcription regulator complex (GO:0005667); nuclear receptor activity (GO:0004879)

Components:
- Nr1i2 (Nuclear receptor subfamily 1 group I member 2, UniProt O54915), 2 copies
- Ncoa1 (Nuclear receptor coactivator 1, UniProt P70365), 2 copies

Evidence: biological system reconstruction evidence by experimental evidence from mixed species used in manual assertion (ECO:0005543); wwpdb:2o9i
References: PMID 12909012, PMID 17215127